# GluR receptor complex

Organism: Rattus norvegicus
Source: CORUM
Cell line: brain
Purification: coimmunoprecipitation; molecular sieving
Reference: PMID 1309749

Immunolabeling done from detergent solubilized rat brain membranes.

Subunits (4):
- Gria1 (glutamate ionotropic receptor AMPA type subunit 1): Glutamate receptor 1
- Gria2 (glutamate ionotropic receptor AMPA type subunit 2): Glutamate receptor 2
- Gria3 (glutamate ionotropic receptor AMPA type subunit 3): Glutamate receptor 3
- Gria4 (glutamate ionotropic receptor AMPA type subunit 4): Glutamate receptor 4

Functions: cation transmembrane transporter activity; cation transport; ion channel activity; glutamate receptor signaling pathway; synaptic transmission; plasma membrane
